# CYP2C18, cytochrome P450, family 2, subfamily C, polypeptide 18 (Homo sapiens)

Lipid-related gene in the LIPID MAPS Proteome Database (LMP001318). Gene ID 1562. UniProt P33260.

Synonyms: CPCI; CYP2C; CYP2C17; P450-6B/29C; P450IIC17
Alternate names: cytochrome P450 2C18; CYPIIC18; cytochrome P450-6B/29C; microsomal monooxygenase; unspecific monooxygenase; flavoprotein-linked monooxygenase; (S)-mephenytoin hydroxylase associated cytochrome P450; cytochrome P450, subfamily IIC (mephenytoin 4-hydroxylase), polypeptide 17; cytochrome P450, subfamily IIC (mephenytoin 4-hydroxylase), polypeptide 18
Map Location: 10q24
EC Number: 1.14.14.1
Summary: This gene encodes a member of the cytochrome P450 superfamily of enzymes. The cytochrome P450 proteins are monooxygenases which catalyze many reactions involved in drug metabolism and synthesis of cholesterol, steroids and other lipids. This protein localizes to the endoplasmic reticulum but its specific substrate has not yet been determined. The gene is located within a cluster of cytochrome P450 genes on chromosome 10q24. An additional gene, CYP2C17, was once thought to exist; however, CYP2C17 is now considered an artefact based on a chimera of CYP2C18 and CYP2C19. Alternatively spliced transcript variants encoding different isoforms have been found for this gene. [provided by RefSeq, Jul 2008]
Catalytic Activity: RH + reduced flavoprotein + O(2) = ROH + oxidized flavoprotein + H(2)O.
Cofactor: Name=heme; Xref=ChEBI
Function: Cytochromes P450 are a group of heme-thiolate monooxygenases. In liver microsomes, this enzyme is involved in an NADPH-dependent electron transport pathway. It oxidizes a variety of structurally unrelated compounds, including steroids, fatty acids, and xenobiotics.
Induction: P450 can be induced to high levels in liver and other tissues by various foreign compounds, including drugs, pesticides, and carcinogens.
Similarity: Belongs to the cytochrome P450 family.
Subcellular Location: Endoplasmic reticulum membrane; Peripheral membrane protein. Microsome membrane; Peripheral membrane protein.
KEGG pathways: Chemical carcinogenesis; Retinol metabolism; Serotonergic synapse
GO function: aromatase activity (IEA); heme binding (IEA); iron ion binding (IEA); monooxygenase activity (TAS); oxygen binding (TAS)
GO process: small molecule metabolic process (TAS); xenobiotic metabolic process (TAS)
GO component: endoplasmic reticulum membrane (TAS)
Domains: Cytochrome P450; Cytochrome P450, E-class, group I; Cytochrome P450, conserved site